MNXR145753: N-acetylgalactosamine 3-beta-galactosyltransferase, Golgi apparatus

Reaction: UDP (MNXM1102128) + T antigen (core 1) (MNXM1104113) = UDP-alpha-D-galactose (MNXM1104754) + N-Acetyl-alpha-D-galactosaminyl-polypeptide (MNXM7559)
Not balanced or not checked.
Compounds:
- UDP (MNXM1102128; chebi:58223), C9H11N2O12P2, charge -3, SMILES O=C1C=CN([C@@H]2O[C@H](COP(=O)([O-])OP(=O)([O-])[O-])[C@@H](O)[C@H]2O)C(=O)N1
- T antigen (core 1) (MNXM1104113; biggM:T_antigen), C14H24NO10*, charge 0, SMILES [*]C1O[C@H](CO)[C@H](O)[C@H](O[C@@H]2O[C@H](CO)[C@H](O)[C@H](O)[C@H]2O)[C@H]1NC(C)=O
- UDP-alpha-D-galactose (MNXM1104754; chebi:66914), C15H22N2O17P2, charge -2, SMILES O=C1C=CN([C@@H]2O[C@H](COP(=O)([O-])OP(=O)([O-])O[C@H]3O[C@H](CO)[C@H](O)[C@H](O)[C@H]3O)[C@@H](O)[C@H]2O)C(=O)N1
- N-Acetyl-alpha-D-galactosaminyl-polypeptide (MNXM7559; keggC:C04387), C8H14NO6*, charge 0, SMILES [*]O[C@H]1O[C@H](CO)[C@H](O)[C@H](O)[C@H]1NC(C)=O
EC numbers: 2.4.1.122 (N-acetylgalactosaminide beta-1,3-galactosyltransferase)

The same reaction in each source database:
- BiGG N3Tg (N-acetylgalactosamine 3-beta-galactosyltransferase, Golgi apparatus): H+ + T antigen (core 1) + UDP C9H11N2O12P2 = UDPgalactose + Tn antigen g
